# hsa-miR-3620-3p

Organism: Homo sapiens
Source: DIANA-TarBase

Experimentally supported targets (2):
- ANO6 (anoctamin 6)
- UTP3 (UTP3 small subunit processome component)
